4-dichlorobenzene
Rattus norvegicus, Comparative Toxicogenomics Database, MeSH C018511

4-dichlorobenzene results in increased expression of protein:
- Cyp2b1 (PMID 9325029)
- Cyp2e1 (PMID 10696772)
- Pcna (PMID 7912188)

4-dichlorobenzene results in increased expression of mRNA:
- Fos, Jun, Myc (PMID 9398495)

4-dichlorobenzene binds to protein:
- Obp3 (PMID 20069279)

Interactions in context:
- [Isoniazid results in increased activity of CYP2E1 protein] which results in increased metabolism of 4-dichlorobenzene (PMID 9051121)
